GAST
Organism: Homo sapiens
Identifier: P01350
Protein name: Gastrin

Regulation collected from pathway and interaction resources:
SRC (Proto-oncogene tyrosine-protein kinase Src) acts on GAST [BEL-Large-Corpus, PhosphoSite, iPTMnet, phosphoELM; PMID 8578591, 96108162, 15212693]
CPE (Carboxypeptidase E) acts on GAST [HPRD, HPRD-phos; PMID 9369230]
Signalling regulators without a cited paper, each activates GAST: SCT [Wang]
SP1 (Transcription factor Sp1) induces transcription of GAST [DoRothEA-A, ExTRI, HTRI, HTRIdb, RegNetwork, TRED, TRRUST, DoRothEA confidence A; PMID 10075714, 10448078, 10580833, 10679190, 10751319, 14670968, 15613302, 17889508, 21083750, 22593272, 2566164, 7721790, 7890769, 8920679, 8943318, 9144414, 9852054]
STAT1 (Signal transducer and activator of transcription 1-alpha/beta) induces transcription of GAST [ExTRI, TRRUST, DoRothEA confidence D; PMID 12482935, 15055356, 17427945, 19917672, 20568281, 20949125, 9491997]
FOSB+JUN complex induces transcription of GAST [ExTRI, NTNU.Curated, TFactS, TRRUST; PMID 12244038, 16139800, 21852362, 8997237, 9142914, 9520467]
FOSB+JUNB complex induces transcription of GAST [ExTRI, NTNU.Curated, TFactS, TRRUST; PMID 12244038, 16139800, 21852362, 8997237, 9142914, 9520467]
FOSB+JUND complex induces transcription of GAST [ExTRI, NTNU.Curated, TFactS, TRRUST; PMID 12244038, 16139800, 21852362, 8997237, 9142914, 9520467]
FOSL1+JUN complex induces transcription of GAST [ExTRI, NTNU.Curated, TFactS, TRRUST; PMID 12244038, 16139800, 21852362, 8997237, 9142914, 9520467]
FOSL1+JUNB complex induces transcription of GAST [ExTRI, NTNU.Curated, TFactS, TRRUST; PMID 12244038, 16139800, 21852362, 8997237, 9142914, 9520467]
FOSL1+JUND complex induces transcription of GAST [ExTRI, NTNU.Curated, TFactS, TRRUST; PMID 12244038, 16139800, 21852362, 8997237, 9142914, 9520467]
FOSL2+JUN complex induces transcription of GAST [ExTRI, NTNU.Curated, TFactS, TRRUST; PMID 12244038, 16139800, 21852362, 8997237, 9142914, 9520467]
FOSL2+JUNB complex induces transcription of GAST [ExTRI, NTNU.Curated, TFactS, TRRUST; PMID 12244038, 16139800, 21852362, 8997237, 9142914, 9520467]
FOSL2+JUND complex induces transcription of GAST [ExTRI, NTNU.Curated, TFactS, TRRUST; PMID 12244038, 16139800, 21852362, 8997237, 9142914, 9520467]
FOS+JUN complex induces transcription of GAST [ExTRI, NTNU.Curated, TFactS, TRRUST; PMID 12244038, 16139800, 21852362, 8997237, 9142914, 9520467]
FOS+JUNB complex induces transcription of GAST [ExTRI, NTNU.Curated, TFactS, TRRUST; PMID 12244038, 16139800, 21852362, 8997237, 9142914, 9520467]
FOS+JUND complex induces transcription of GAST [ExTRI, NTNU.Curated, TFactS, TRRUST; PMID 12244038, 16139800, 21852362, 8997237, 9142914, 9520467]
JUN complex induces transcription of GAST [ExTRI, NTNU.Curated, TFactS, TRRUST; PMID 12244038, 16139800, 21852362, 8997237, 9142914, 9520467]
JUNB complex induces transcription of GAST [ExTRI, NTNU.Curated, TFactS, TRRUST; PMID 12244038, 16139800, 21852362, 8997237, 9142914, 9520467]
JUNB+JUND complex induces transcription of GAST [ExTRI, NTNU.Curated, TFactS, TRRUST; PMID 12244038, 16139800, 21852362, 8997237, 9142914, 9520467]
JUND complex induces transcription of GAST [ExTRI, NTNU.Curated, TFactS, TRRUST; PMID 12244038, 16139800, 21852362, 8997237, 9142914, 9520467]
JUN+JUNB complex induces transcription of GAST [ExTRI, NTNU.Curated, TFactS, TRRUST; PMID 12244038, 16139800, 21852362, 8997237, 9142914, 9520467]
JUN+JUND complex induces transcription of GAST [ExTRI, NTNU.Curated, TFactS, TRRUST; PMID 12244038, 16139800, 21852362, 8997237, 9142914, 9520467]
ZNF148 (Zinc finger protein 148) induces transcription of GAST [ExTRI, TRRUST, DoRothEA confidence D; PMID 10448078, 15613302, 8943318, 9144414, 9268691]
SMAD3 (SMAD family member 3) induces transcription of GAST [ExTRI, GEREDB, NTNU.Curated, TFactS, DoRothEA confidence D; PMID 15292219, 16139800, 21445336]
CTNNB1 (Catenin beta-1) induces transcription of GAST [TFactS; PMID 15292219, 16139800]
JUN (Transcription factor Jun) induces transcription of GAST [ExTRI, TFactS; PMID 16139800, 9142914]
SMAD4 (SMAD family member 4) induces transcription of GAST [ExTRI, GEREDB, NTNU.Curated, TFactS, DoRothEA confidence D; PMID 15292219, 16139800]
STAT3 (Signal transducer and activator of transcription 3) induces transcription of GAST [TRRUST, DoRothEA confidence D; PMID 20568281, 20949125]
FOS (Protein c-Fos) induces transcription of GAST [ExTRI, NTNU.Curated; PMID 8997237]
GLI2 (Transcription activator GLI2) represses transcription of GAST [ExTRI, NTNU.Curated, Pavlidis2021; PMID 23110168]
JUND (Transcription factor JunD) induces transcription of GAST [ExTRI, TRRUST, DoRothEA confidence D; PMID 21852362]
MEN1 (Menin) represses transcription of GAST [TRRUST; PMID 21852362]
NFKB1 complex represses transcription of GAST [ExTRI, NTNU.Curated; PMID 24009751]
NFKB1+NFKB2 complex represses transcription of GAST [ExTRI, NTNU.Curated; PMID 24009751]
NFKB1+REL complex represses transcription of GAST [ExTRI, NTNU.Curated; PMID 24009751]
NFKB1+RELA complex represses transcription of GAST [ExTRI, NTNU.Curated; PMID 24009751]
NFKB1+RELB complex represses transcription of GAST [ExTRI, NTNU.Curated; PMID 24009751]
NFKB2 complex represses transcription of GAST [ExTRI, NTNU.Curated; PMID 24009751]
NFKB2+REL complex represses transcription of GAST [ExTRI, NTNU.Curated; PMID 24009751]
NFKB2+RELA complex represses transcription of GAST [ExTRI, NTNU.Curated; PMID 24009751]
NFKB2+RELB complex represses transcription of GAST [ExTRI, NTNU.Curated; PMID 24009751]
REL complex represses transcription of GAST [ExTRI, NTNU.Curated; PMID 24009751]
RELA complex represses transcription of GAST [ExTRI, NTNU.Curated; PMID 24009751]
RELA (Transcription factor p65) represses transcription of GAST [ExTRI, NTNU.Curated; PMID 24009751]
RELA+RELB complex represses transcription of GAST [ExTRI, NTNU.Curated; PMID 24009751]
RELB complex represses transcription of GAST [ExTRI, NTNU.Curated; PMID 24009751]
REL+RELA complex represses transcription of GAST [ExTRI, NTNU.Curated; PMID 24009751]
REL+RELB complex represses transcription of GAST [ExTRI, NTNU.Curated; PMID 24009751]
SMAD7 (SMAD family member 7) represses transcription of GAST [ExTRI, NTNU.Curated; PMID 21445336]
TCF7L2 (Transcription factor 7-like 2) induces transcription of GAST [NTNU.Curated; PMID 10953028]
TFAP2A (Transcription factor AP-2-alpha) induces transcription of GAST [RegNetwork, TRED, TRRUST, DoRothEA confidence A; PMID 2566164]
Phosphorylation at Tyr87 by SRC [BEL-Large-Corpus, KEA, phosphoELM; PMID 8578591, 96108162, 15212693]
Cleavage at Gly93 by CPE [HPRD; PMID 9369230]
Binding partners, no direction known: TF [IntAct, Lit-BM-17, SPIKE; PMID 19664057]

Intercellular roles and location: cell surface ligand, extracellular, ligand, secreted
SIGNOR pathways: GPCR_CRC
NetPath pathways: Gastrin